Reaction: H2O + Xylopentaose <-> beta-D-Xylose + Xylotetraose (SABIO-RK)

Talaromyces emersonii: xylan 1,4-beta-xylosidase (EC 3.2.1.37).
  - Xylopentaose + H2O => Xylotetraose + beta-D-Xylose; rate law Michaelis-Menten; recombinant; pH 4, 40 °C; kcat 0.0034 ± 0.0003 s^-1, Km(Xylopentaose) 0.00013 ± 2e-05 M, concentration(Xylopentaose) 0.0001 to 0.001 M
Trichoderma reesei: xylan 1,4-beta-xylosidase (EC 3.2.1.37).
  - H2O + Xylopentaose => Xylotetraose + beta-D-Xylose; rate law Michaelis-Menten; recombinant; pH 4, 40 °C; Km(Xylopentaose) 0.0001 ± 1e-05 M, concentration(Xylopentaose) 0.0001 to 0.001 M, kcat 0.003 ± 0.0004 s^-1